Fancg (MGI:MGI:1926471)
Organism: Mus musculus
Type: Gene Ontology causal activity model

Annotated activities:
- Fancg acts causally upstream of or within ovarian follicle development [PMID 11823446]
- Fancg acts causally upstream of or within DNA damage response [PMID 11719385]
- Fancg acts causally upstream of or within spermatid development [PMID 11823446]
- Fancg acts causally upstream of or within response to radiation [PMID 11719385]